Oxidative damage response
Organism: Mus musculus. WikiPathways WP1496.
Classified as: oxidative stress response pathway

This pathway shows how tissue is damaged when oxygen levels are not balanced and become too high.

Interactions (the order is not curated; it follows the arrows of the diagram):
1. [Oxidative stress] -> ROS
2. ROS -> Adaptive response in liver (dashed line)
3. ROS -| GSH
4. Adaptive response in liver -> Induction of antioxidant genes
5. Adaptive response in liver -> (Cdkn1c, Cdkn1a, Cdkn1b) (dashed line)
6. GSH -| ROS
7. ROS -> (Cyct, Cycs) (dashed line)
8. (Cyct, Cycs) -> (Apaf1, Casp9) (promoted by Bad; inhibited by Bcl2)
9. (Apaf1, Casp9) -> Casp3
10. Casp3 -> [Apoptosis]
11. Casp3 -> Proteasome
12. [Apoptosis] -> Formation of apoptotic bodies
13. Formation of apoptotic bodies -> Complement activation (dashed line)
14. Formation of apoptotic bodies -> C5a (dashed line)
15. Proteasome -> Nf-kB pathway
16. Nf-kB pathway -> Cell survival
17. Stress -> Cdc42 (dashed line)
18. Stress -> ROS (dashed line)
19. Stress -> (Cyct, Cycs) (dashed line)
20. Cdc42 -> Map3k9
21. Map3k9 -> Map2k6 (Map2k4)
22. Map2k6 (Map2k4) -> (Mapk13, Mapk12 (Nfkbie), Mapk14 (Mapk10))
23. (Mapk13, Mapk12 (Nfkbie), Mapk14 (Mapk10)) -> [Apoptosis]
24. Tnf -> Tnfrsf1b (promoted by Stress)
25. Tnk2 -> Cdc42 (dashed line)
26. Traf6 is linked to Ttrap (Tdp2)
27. Traf6 -> Map3k1
28. Ttrap (Tdp2) -| Nfkb1
29. Map3k1 -> Map2k6 (Map2k4)
30. Bag4 -> Bcl2 (dashed line)
31. Bak1 -| Bcl2
32. Pcna is linked to Gadd45a
33. Pcna -> [DNA Replication]
34. Gadd45a is linked to (Cdkn1c, Cdkn1a, Cdkn1b)
35. [DNA Replication] -> Liver regeneration
36. (C1qg (C1qc), C1qb, C1s (C1s1), C1r (C1ra), C1qa) -> (C4 (C4b), C2)
37. (C4 (C4b), C2) -> C3-convertase
38. (C4 (C4b), C2) -> (C5r1 (C5ar1), C3ar1) (with Hc, C3-convertase; dashed line)
39. C3-convertase -> Hc
40. Hc -> Cell lysis and clearance (dashed line)
41. (C5r1 (C5ar1), C3ar1) -> Muscle contraction, Chemotaxis, Phagocyte recruitment, Inflammation etc
42. Cr2 is linked to C3-convertase

Also drawn, without a connecting line: (Traf3, Traf2, Traf1)

Genes and proteins (41): Pcna, C1qc, Cdkn1c, C1qb, C5ar1, Tnfrsf1b, Hc, Traf3, Bcl2, Cr2, Bad, Apaf1, Map3k9, Mapk13, Cdc42, Traf2, C4b, Cdkn1a, Cyct, C1s1, C1ra, Tdp2, Cycs, Tnk2, C3ar1, Map2k4, Bag4, C2, Cdkn1b, Traf1, Nfkbie, Nfkb1, Tnf, Gadd45a, Map3k1, Mapk10, Traf6, C1qa, Casp3, Bak1, Casp9

Linked pathways: Oxidative stress; DNA Replication; Apoptosis
Diagram labels: Mitochondrial pathway; (classical pathway); C4b/2a; Membrane lysis complex; C3b; C4a; C3a; Activator of Cell Death; Inhibitor of Cell Death; C3b/4b, C3b, C3d
Notes on components:
- Cycs: Rel,Nup93,Nrf1,Them2,Syap1,Zfp259,2700059L22Rik,,Cotl1
- Map2k6 (Map2k4): Xbp1,Mapk10,Klhl8,Mapk10
- Mapk14 (Mapk10): Map2k4,Nlk,Fos,Fzd7,Jund1,ORF19,Map2k4,Dhodh,Map3k7,Dvl3,Eda,Rac1,Jup,Mllt4,Mink1,Myef2,Dusp10,Rala,Etv6,Frk,Wee1,Rexo1